The Endosomal Sorting Complexes Required for Transport III (ESCRT-III) Family (TC 3.A.31)
============================================================

Transporter Classification Database family. Class 3: Primary Active Transporters; subclass 3.A: P-P-bond-hydrolysis-driven transporters. Superfamily: AAA-ATPase Superfamily. 5 transport systems.

3.A.31.1.1  The ESCRT III complex consists of at least 18 proteins and is required for the sorting and concentration of proteins resulting in the entry of these proteins into the invaginating vesicles of the multivesicular body (Babst et al. 2002). The sequential action of ESCRT-0, -I, and -II together with the ordered assembly of ESCRT-III links membrane invagination to cargo sorting. Membrane scission in the neck of the growing vesicle releases mature, cargo-laden vesicles into the lumen (Buchkovich et al. 2013, Adell et al. 2014). ESCRT-III is critical for late steps in MVB sorting, such as membrane invagination and final cargo sorting and recruitment of late-acting components of the sorting machinery (Adell et al. 2014). SNF7 is the most abundant ESCRT-III subunit which forms membrane-sculpting filaments with 30 Å periodicity and a exposed cationic membrane-binding surface (Tang et al. 2015). Its activation requires a prominent conformational rearrangement to expose protein-membrane and protein-protein interfaces. SNF7 filaments then form spirals that may function as spiral springs (Chiaruttini et al. 2015). The elastic expansion of compressed SNF7 spirals generates an area difference between the two sides of the membrane and thus curvature, which could be the origin of membrane deformation leading eventually to fission. SNF7 recruits BRO1, which in turn recruits DOA4, which deubiquitinates cargos before their enclosure within MVB vesicles (Amerik et al. 2000, Kim et al. 2005). ESCRT-III is also recruited to the nuclear envelope (NE) by integral INM proteins to surveil and clear defective nuclear pore complex (NPC) assembly intermediates to ensure the fidelity of NPC assembly (Webster et al. 2014).Vsp4 is an ATPase that provides the force generation and membrane scission by ESCRT-III (Schöneberg et al. 2018). The sorting of transmembrane proteins (e.g., cell surface receptors) into the multivesicular body (MVB) pathway to the lysosomal/vacuolar lumen requires the function of the ESCRT protein complexes. The soluble coiled-coil-containing proteins Vps2, Vps20, Vps24, and Snf7 are recruited from the cytoplasm to endosomal membranes where they oligomerize into a protein complex, ESCRT-III. ESCRT-III contains two functionally distinct subcomplexes. The Vps20-Snf7 subcomplex binds to the endosomal membrane, in part via the myristoyl group of Vps20. The Vps2-Vps24 subcomplex binds to the Vps20-Snf7 complex and thereby serves to recruit additional cofactors to this site of protein sorting. Evidence for a role for ESCRT-III in sorting and/or concentration of MVB cargoes has been forthcoming (Babst et al. 2002). ESCRT-dependent protein sorting is required for the viability of yeast clathrin-mediated endocytosis mutants (Hoban et al. 2020). The ubiquitin hydrolase, Doa4, directly binds Snf7 to inhibit recruitment of ESCRT-III remodeling factors in S. cerevisiae (Buysse et al. 2020). Bro1 binds the Vps20 subunit of ESCRT-III and promotes ESCRT-III regulation by Doa4 (926 aas, P32571) (Buysse et al. 2022). The human coatamer protein β, COPB2, is 47% identical to the yeast ortholog (Shiri et al. 2023).
Example: Plus 20 auxiliary constituents. [ESCRT III of Saccharomyces cerevisiae Core constituents: SNF7, DID1, VPS32; 240 aas; P39929 VPS2, DID4, CHM2, GRD7, REN1, VPL2; 232 aas; P36108 VPS24, DID3; 224 aas; P36095 VPS20, ASI1, CHM6, VPT20; 221 aas; Q04272 VPS4 ATPase, CSC1, DID6,END13, GRD13, VPL4; 437 aas; P52917]
Substrates: protein
Proteins: SNF7 (P39929) - Vacuolar-sorting protein SNF7 - Saccharomyces cerevisiae (strain ATCC 204508 / S288c) (Baker's yeast) - Cytoplasm; DID4 (P36108) - DOA4-independent degradation protein 4 - Saccharomyces cerevisiae (strain ATCC 204508 / S288c) (Baker's yeast) - Cytoplasm; VPS24 (P36095) - Vacuolar protein-sorting-associated protein 24 - Saccharomyces cerevisiae (strain ATCC 204508 / S288c) (Baker's yeast); VPS20 (Q04272) - Vacuolar protein sorting-associated protein 20 - Saccharomyces cerevisiae (strain ATCC 204508 / S288c) (Baker's yeast); VPS4 (P52917) - Vacuolar protein sorting-associated protein 4 - Saccharomyces cerevisiae (strain ATCC 204508 / S288c) (Baker's yeast) - 1 TMS - Endosome membrane / Peripheral membrane protein; SRN2 (Q99176) - Protein SRN2 - Saccharomyces cerevisiae (strain ATCC 204508 / S288c) (Baker's yeast); MVB12 (P42939) - Multivesicular body sorting factor 12 - Saccharomyces cerevisiae (strain ATCC 204508 / S288c) (Baker's yeast) - Cytoplasm; STP22 (P25604) - Suppressor protein STP22 of temperature-sensitive alpha-factor receptor and arginine permease - Saccharomyces cerevisiae (strain ATCC 204508 / S288c) (Baker's yeast) - Cytoplasm; VPS28 (Q02767) - Vacuolar protein sorting-associated protein 28 - Saccharomyces cerevisiae (strain ATCC 204508 / S288c) (Baker's yeast) - Cytoplasm; VPS36 (Q06696) - Vacuolar protein-sorting-associated protein 36 - Saccharomyces cerevisiae (strain ATCC 204508 / S288c) (Baker's yeast); VPS25 (P47142) - Vacuolar protein-sorting-associated protein 25 - Saccharomyces cerevisiae (strain ATCC 204508 / S288c) (Baker's yeast); SNF8 (Q12483) - Vacuolar-sorting protein SNF8 - Saccharomyces cerevisiae (strain ATCC 204508 / S288c) (Baker's yeast) - Cytoplasm; VPS27 (P40343) - Vacuolar protein sorting-associated protein 27 - Saccharomyces cerevisiae (strain ATCC 204508 / S288c) (Baker's yeast) - Endosome membrane / Peripheral membrane protein / Cytoplasmic side; HSE1 (P38753) - Class E vacuolar protein-sorting machinery protein HSE1 - Saccharomyces cerevisiae (strain ATCC 204508 / S288c) (Baker's yeast); DOA4 (P32571) - Ubiquitin carboxyl-terminal hydrolase 4 - Saccharomyces cerevisiae (strain ATCC 204508 / S288c) (Baker's yeast); DID2 (P69771) - Vacuolar protein-sorting-associated protein 46 - Saccharomyces cerevisiae (strain ATCC 204508 / S288c) (Baker's yeast) - Endosome membrane / Peripheral membrane protein; VTA1 (Q06263) - Vacuolar protein sorting-associated protein VTA1 - Saccharomyces cerevisiae (strain ATCC 204508 / S288c) (Baker's yeast) - 1 TMS - Cytoplasm; RSP5 (P39940) - E3 ubiquitin-protein ligase RSP5 - Saccharomyces cerevisiae (strain ATCC 204508 / S288c) (Baker's yeast) - Cytoplasm; BRO1 (P48582) - Vacuolar-sorting protein BRO1 - Saccharomyces cerevisiae (strain ATCC 204508 / S288c) (Baker's yeast); COP1 (P53622) - Coatomer subunit alpha - Saccharomyces cerevisiae (strain ATCC 204508 / S288c) (Baker's yeast) - 1 TMS - Cytoplasm; RIM20 (Q12033) - pH-response regulator protein palA/RIM20 - Saccharomyces cerevisiae (strain ATCC 204508 / S288c) (Baker's yeast) - Cytoplasm; SEC27 (P41811) - Coatomer subunit beta' - Saccharomyces cerevisiae (strain ATCC 204508 / S288c) (Baker's yeast) - 1 TMS - Cytoplasm; SEC28 (P40509) - Coatomer subunit epsilon - Saccharomyces cerevisiae (strain ATCC 204508 / S288c) (Baker's yeast) - Cytoplasm; VPS60 (Q03390) - Vacuolar protein-sorting-associated protein 60 - Saccharomyces cerevisiae (strain ATCC 204508 / S288c) (Baker's yeast) - Endosome membrane / Peripheral membrane protein; IST1 (P53843) - Vacuolar protein sorting-associated protein IST1 - Saccharomyces cerevisiae (strain ATCC 204508 / S288c) (Baker's yeast) - Cytoplasm
Structures: 1UZX, 2CAZ, 2F66, 2F6M, 2P22, 3R3Q, 3R42, 6ZH3, 2V6X, 6AP1, 6BMF, 2PJW, 5FD7, 5FD9, 5T8L, 5T8N, 3OLM, 4LCD, 5HPL, 1O06, 1Q0V, 1Q0W, 1VFY, 6NJG, 3MV2, 3MV3, 6U3W, 2YNN, 2YNO, 2YNP, 4J73, 4J77, 4J78, 4J79, 4J81, 4J82, 4J84, 4J86, 1U5T, 1W7P, 1XB4, 1ZB1, 2QP9, 2QPA, 2RKO, 3EIE, 3EIH, 3MHV, 4NIQ, 5FVK, 5FVL, 5UIE, 5XMI, 5XMK, 6NDY, 6OO2, 3MKQ, 3GGY, 3GGZ, 5H7P, 2G3K, 2J9U, 2J9V, 2LUH, 2RKK, 2RKL, 2CAY

3.A.31.1.2  The plant ESCRT pathway (ESCRT I, II, III), 25 components included (Ibl 2019).
Example: ESCRT pathway proteins in Arabidopsis thaliana Q9LHG8, ELC, ELCH, VAS23A, 398 aas Q9SKI2, VPS2.1, CHMP2-1, SLP, 225 aas Q9FF81, VPS36, 440 aas Q8LE58, VBB46.1, CHMP1A, 203 aas Q9FY89, VPB20.2, CHMP6-2, 216 aas Q9SSM4, VPB46.2, CHMP1B. 203 aas Q9SZE4, VPS32.2, CHMP4-2, SNF7.1, SNF7B, 219 aas Q0WTY4, VPS2.2, CHMP2-2, 222 aas Q9FFB3, VPS24-1, CHMP3-1, 229 aas O82197, VPS32.1, CHMP4-1, 213 aas Q9FFY0, VPS23B, ELCL, ELCHL, 368 aas Q8GXN6, VPS20.1, CHMP6.1, 219 aas Q9SCP9, VPS37-1, 217 aas Q9ZNT0, VPS4, SKD1, 435 aas Q9ASS9, FREE1, FYVE1, 601 aas F4HXZ1, BRO1, ALIX, SPHR1, 846 aas Q9SZ15, LIPS, VTA1, 421 aas Q3EBL9, VPS37-2, 218 aas Q941D5, VPS2.3, CHMP2-3, 210 aas Q8VZC9, VPS25, 179 aas Q9LXH5, VPS24-2, CHMP3-2, 200 aas Q5M759, VPS22-1, 250 aas Q65421, VPS28-1, 209 aas Q9LPN5, VPS60-1, 235 aas Q9S9T7, VPS28-2, 210 aa
Proteins: ELC (Q9LHG8) - Protein ELC - Arabidopsis thaliana (Mouse-ear cress) - 1 TMS - Early endosome; VPS2.1 (Q9SKI2) - Vacuolar protein sorting-associated protein 2 homolog 1 - Arabidopsis thaliana (Mouse-ear cress); VPS36 (Q9FF81) - Vacuolar protein sorting-associated protein 36 - Arabidopsis thaliana (Mouse-ear cress); CHMP1A (Q8LE58) - ESCRT-related protein CHMP1A - Arabidopsis thaliana (Mouse-ear cress) - Cytoplasm; VPS20.2 (Q9FY89) - Vacuolar protein sorting-associated protein 20 homolog 2 - Arabidopsis thaliana (Mouse-ear cress); CHMP1B (Q9SSM4) - ESCRT-related protein CHMP1B - Arabidopsis thaliana (Mouse-ear cress); VPS32.2 (Q9SZE4) - Vacuolar protein sorting-associated protein 32 homolog 2 - Arabidopsis thaliana (Mouse-ear cress); VPS2.2 (Q0WTY4) - Vacuolar protein sorting-associated protein 2 homolog 2 - Arabidopsis thaliana (Mouse-ear cress) - Endosome; VPS24-1 (Q9FFB3) - Vacuolar protein sorting-associated protein 24 homolog 1 - Arabidopsis thaliana (Mouse-ear cress) - Endosome; VPS32.1 (O82197) - Vacuolar protein sorting-associated protein 32 homolog 1 - Arabidopsis thaliana (Mouse-ear cress); ELCL (Q9FFY6) - Protein ELC-like - Arabidopsis thaliana (Mouse-ear cress); VPS20.1 (Q8GXN6) - Vacuolar protein sorting-associated protein 20 homolog 1 - Arabidopsis thaliana (Mouse-ear cress) - Endosome; VPS37-1 (Q9SCP9) - Vacuolar protein-sorting-associated protein 37 homolog 1 - Arabidopsis thaliana (Mouse-ear cress); SKD1 (Q9ZNT0) - Protein SUPPRESSOR OF K(+) TRANSPORT GROWTH DEFECT 1 - Arabidopsis thaliana (Mouse-ear cress) - Cytoplasm; COG2 (Q9ASS9) - Conserved oligomeric Golgi complex subunit 2 - Arabidopsis thaliana (Mouse-ear cress); BRO1 (F4HXZ1) - Vacuolar-sorting protein BRO1 - Arabidopsis thaliana (Mouse-ear cress); LIP5 (Q9SZ15) - Protein HOMOLOG OF MAMMALIAN LYST-INTERACTING PROTEIN 5 - Arabidopsis thaliana (Mouse-ear cress) - Cytoplasm; VPS37-2 (Q3EBL9) - Vacuolar protein-sorting-associated protein 37 homolog 2 - Arabidopsis thaliana (Mouse-ear cress) - Endosome; VPS2.3 (Q941D5) - Vacuolar protein sorting-associated protein 2 homolog 3 - Arabidopsis thaliana (Mouse-ear cress) - Endosome; VPS25 (Q8VZC9) - Vacuolar protein sorting-associated protein 25 - Arabidopsis thaliana (Mouse-ear cress); VPS24-2 (Q9LXH5) - Putative vacuolar protein sorting-associated protein 24 homolog 2 - Arabidopsis thaliana (Mouse-ear cress) - Endosome; VP22-1 (Q5M759) - Vacuolar protein sorting-associated protein 22 homolog 1 - Arabidopsis thaliana (Mouse-ear cress) - 1 TMS; VPS28-1 (O65421) - Vacuolar protein sorting-associated protein 28 homolog 1 - Arabidopsis thaliana (Mouse-ear cress) - Endosome; VPS60-1 (Q9LPN5) - Vacuolar protein sorting-associated protein 60.1 - Arabidopsis thaliana (Mouse-ear cress) - Endosome / Peripheral membrane protein; VPS28-2 (Q9S9T7) - Vacuolar protein sorting-associated protein 28 homolog 2 - Arabidopsis thaliana (Mouse-ear cress)

3.A.31.1.3  The ESCRT cell division complex consisting of CdvA, CdvB and CdvC (and maybe CdvB1,B2,B3). The majority of Crenarchaeota utilize the cell division system (Cdv) to divide. This system is encoded by three highly conserved genes, cdvA, cdvB and cdvC that are organized in an operon. The CdvA, CdvB and CdvC proteins polymerize between segregating nucleoids and persist throughout cell division, forming a successively smaller structure during constriction (Lindås et al. 2008). CdvA is a membrane interacting protein that recruits ESCRT-III homologs to the membrane (Samson et al. 2011).CdvC is homologous to the AAA-type ATPase Vps4, involved in multivesicular body biogenesis in eukaryotes. CdvA is a unique archaeal protein that interacts with the membrane, while CdvB is homologous to the eukaryal Vps24 and forms helical filaments. Most Crenarcheota contain additional CdvB paralogs. In Sulfolobus acidocaldarius these are termed CdvB1-3. Yang and Driessen 2014 used a gene inactivation approach to determine the impact of these additional cdvB genes on cell division. Independent deletion mutants of these genes were analyzed for growth and protein localization. One of the deletion strains (ΔcdvB3) showed a severe growth defect on plates and delayed growth on liquid medium. It yielded the formation of enlarged cells and a defect in DNA segregation. Since these defects are accompanied by an aberrant localization of CdvA and CdvB, it was concluded that CdvB3 fulfills an important accessory role in cell division.
Example: Archaeal ESCRT cell division complex CdvA, 238 aas and 0 - 1 TMSs, Q4J923 CdvB, 261 aas and 0 - 3 TMSs, Q4J924 CdvC, 374 aas and 0 TMSs, F2Z6D2 (ATPase) CdvB1, 214 aas and 0 - 1 TMSs, Q4JBG6 CdvB2, 219 aas and 0 - 1 TMSs, Q4J8Y4 CdvB3, 169 aas and 0 - 2 TMSs, Q4J8G7
Proteins: cdvA (Q4J923) - Cell division protein A - Sulfolobus acidocaldarius (strain ATCC 33909 / DSM 639 / JCM 8929 / NBRC 15157 / NCIMB 11770) - Cytoplasm; cdvB (Q4J924) - Cell division protein B - Sulfolobus acidocaldarius (strain ATCC 33909 / DSM 639 / JCM 8929 / NBRC 15157 / NCIMB 11770) - Cytoplasm; cdvC (F2Z6D2) - Cell division protein C - Sulfolobus acidocaldarius (strain ATCC 33909 / DSM 639 / JCM 8929 / NBRC 15157 / NCIMB 11770) - Cytoplasm; cdvB1 (Q4JBG6) - Cell division protein B1 - Sulfolobus acidocaldarius (strain ATCC 33909 / DSM 639 / JCM 8929 / NBRC 15157 / NCIMB 11770); cdvB2 (Q4J8Y4) - Cell division protein B2 - Sulfolobus acidocaldarius (strain ATCC 33909 / DSM 639 / JCM 8929 / NBRC 15157 / NCIMB 11770); cdvB3 (Q4J8G7) - Cell division protein B3 - Sulfolobus acidocaldarius (strain ATCC 33909 / DSM 639 / JCM 8929 / NBRC 15157 / NCIMB 11770)
Structures: 2W2U

3.A.31.1.4  Charged multivesicular body protein 4b, Chmp4b of 224 aas. Core component of the endosomal sorting required for transport complex III (ESCRT-III) which is involved in multivesicular bodies (MVBs) formation and sorting of endosomal cargo proteins into MVBs. MVBs contain intraluminal vesicles (ILVs) that are generated by invagination and scission from the limiting membrane of the endosome and mostly are delivered to lysosomes enabling degradation of membrane proteins, such as stimulated growth factor receptors, lysosomal enzymes and lipids. The MVB pathway appears to require the sequential function of ESCRT-O, -I,-II and -III complexes (Katoh et al. 2003, Hanson et al. 2008). ESCRT-III proteins mostly dissociate from the invaginating membrane before the ILV is released. The ESCRT machinery also functions in topologically equivalent membrane fission events, such as the terminal stages of cytokinesis (Guizetti et al. 2011). Together with SPAST, the ESCRT-III complex promotes nuclear envelope sealing and mitotic spindle disassembly during late anaphase. Plays a role in the endosomal sorting pathway. ESCRT-III proteins are believed to mediate the necessary vesicle extrusion and/or membrane fission activities, possibly in conjunction with the AAA ATPase VPS4. When overexpressed, membrane-assembled circular arrays of CHMP4B filaments can promote or stabilize negative curvature and outward budding. CHMP4A/B/C are required for the exosomal release of SDCBP, CD63 and syndecan. Chmp4b forms complexes with gap junction proteins during lens fiber cell differentiation(Zhou et al. 2023).
Example: Chmp4b of Mus musculus
Protein: Chmp4b (Q9D8B3) - Charged multivesicular body protein 4b - Mus musculus (Mouse) - Cytoplasm

3.A.31.3.6  
Substrates: borate